Organisms with evidence: Phocaeicola vulgatus ATCC 8482
Source: MetaCyc

Reaction steps:
1. L-galactopyranose + NADP+ => L-galactono-1,5-lactone + NADPH + H+ (EC 1.1.1.-)
   enzyme: L-galactose dehydrogenase [Phocaeicola vulgatus ATCC 8482], encoded by lgaA (BVU_0219)

Genes (1): lgaA

Pathway name: L-galactose degradation

Identifier: PWY-7568
Pathway class: Galactose Degradation
Expected taxonomic range: Bacteria
Key reactions: L-galactose dehydrogenase
